Regulon: RbkR regulon
Species: Pyrobaculum arsenaticum DSM 13514
Database: RegPrecise 3
Biological process: Riboflavin biosynthesis
Effector: Flavin mononucleotide
Regulator family: [Other]
Regulator locus tag: Pars_0815
Regulog: RbkR - Thermoproteales
Regulator type: Transcription factor
Size: 4 genes in 3 operons
Method: comparative genomics reconstruction; positions are relative to the first gene's start codon

Regulated operons:
Operon arfB
  Site: TGTAAACAAAAGTTACCA at -81 (score 5.6)
  arfB (Pars_1350): Formamide hydrolase
Operon arfA-arfC
  Sites: TGGTAACTTTTGTTTACA at -56 (score 5.6); TATAGCGAGTTGTTTACA at -23 (score 3.7)
  arfA (Pars_1351): GTP cyclohydrolase III (EC 3.5.4.29)
  arfC (Pars_1352): 2,5-diamino-6-ribosylamino-4(3H)-pyrimidinone 5'-phosphate reductase
Operon ribB
  Sites: TGTAAAAATCAGTTGACA at -68 (score 5.5); AGAAAAAAAGAGTTAACC at -36 (score 3.7)
  ribB (Pars_1353): 3,4-dihydroxy-2-butanone 4-phosphate synthase
